Reaction: ITP:oxaloacetate carboxy-lyase (adding ITP; phosphoenolpyruvate-forming)
KEGG reaction R00726
Also called: ITP:oxaloacetate carboxy-lyase (transphosphorylating)

[Equation]
ITP + Oxaloacetate <=> IDP + Phosphoenolpyruvate + CO2

[Compounds]
* CO2 (C00011, CO2)
* Oxaloacetate (C00036, C4H4O5)
* Phosphoenolpyruvate (C00074, C3H5O6P)
* ITP (C00081, C10H15N4O14P3)
* IDP (C00104, C10H14N4O11P2)

[Substrate-product pairs]
* ITP / IDP (RC00002)
* Oxaloacetate / Phosphoenolpyruvate (RC02741)

[Pathways]
* Glycolysis / Gluconeogenesis (map00010)
* Citrate cycle (TCA cycle) (map00020)
* Pyruvate metabolism (map00620)
* Metabolic pathways (map01100)
* Biosynthesis of secondary metabolites (map01110)
* Microbial metabolism in diverse environments (map01120)

[Modules]
* Gluconeogenesis, oxaloacetate => fructose-6P (M00003)

[Enzymes]
* phosphoenolpyruvate carboxykinase (GTP) (EC 4.1.1.32)

[Orthologs]
* phosphoenolpyruvate carboxykinase (GTP) (pckA, PCK, K01596): human PCK1, PCK2

[Cross-references]
* RHEA: 64867
